G00011 (cpd29768) in ModelSEED biochemistry

Formed in:
- H2O + G00010 <=> D-Glucose + G00011 (rxn34316)
Consumed in:
- 4 H2O + G00011 <=> 4 D-Mannose + G00012 (rxn31290, EC 3.2.1.113)